A KEGG ortholog group

Pathways
- Phagosome (map04145)
- Salmonella infection (map05132)

Functional classification
- KEGG Orthology (KO) > Brite Hierarchies > Protein families: genetic information processing > Membrane trafficking
- Membrane trafficking > Endosome - Lysosome transport > Rab GTPases and associated proteins > Rab associated proteins

The ortholog described above: Rab-interacting lysosomal protein
KEGG ortholog K13883
Symbol: RILP

Genes in model organisms
- Homo sapiens (human): RILP
- Mus musculus (house mouse): Rilp
- Rattus norvegicus (rat): Rilp
- Danio rerio (zebrafish): rilp

References
- Harrison RE et al. Phagosomes fuse with late endosomes and/or lysosomes by extension of membrane protrusions along microtubules: role of Rab7 and RILP. Mol Cell Biol 23:6494-506 (2003) doi:10.1128/MCB.23.18.6494-6506.2003
